Curated chemical-gene interactions, Comparative Toxicogenomics Database
Organism: Rattus norvegicus

The compound results in decreased expression of mRNA:
- Atp1a1, Clu, Cma1, Fabp4, Gnai2, Jun, Nr4a1, Plaur, Psma7, Psme1, Rps11, Rps12, Rps17, Timp2, Timp3 (PMID 11306469)

The compound results in increased expression of mRNA:
- Cxcl2, Id1, Ptma, Sod1 (PMID 11306469)

Compound: glutamyl-Se-methylselenocysteine (MeSH C424943)
